Guanine nucleotide-binding protein alpha-1 subunit (GPA1, UniProt P08539)

Organism: Saccharomyces cerevisiae S288C

Function:
Alpha subunit of the heterotrimeric guanine nucleotide-binding protein (G protein) that mediates mating pheromone signal transduction. Binding of alpha-factor or a-factor to its cognate transmembrane receptor STE2 and STE3, respectively, allows the receptor to serve as a guanine nucleotide exchange factor (GEF) on GPA1. The exchange of GDP for GTP on the G protein alpha subunit alters its interaction with the G protein beta subunit STE4, leading to dissociation of the G protein beta-gamma dimer STE4-STE18. The dissociated subunits activate downstream effectors to activate the mating response pathway and induce changes necessary to produce mating-competent cells. STE4-STE18 activate the downstream pheromone signaling MAP kinase cascade leading to expression of mating-specific genes, inducing cell cycle arrest in G1, promoting polarized cell growth to form mating projections (shmoos), and establishing the changes in plasma membrane, cell wall and nuclear envelope to permit cell-cell fusion (plasmogamy) and fusion of the two haploid nuclei (karyogamy). GPA1 transmits a signal that requires direct binding to the effector enzyme PI3K located at the endosome, promoting increased PI3 production. The intrinsic GTPase activity of GPA1 determines the duration of signaling, and is dramatically accelerated by the RGS protein SST2. In unstimulated cells, GDP-bound GPA1 sequesters the G protein beta-gamma subunit STE4-STE18, preventing it from activating the downstream effectors. Also down-regulates the signal by inhibiting the pheromone-induced accumulation of FUS3 in the nucleus. - UniProt

Regulation:
Pheromone alpha factor receptor activates (+) Guanine nucleotide-binding protein alpha-1 subunit
Pheromone a factor receptor activates (+) Guanine nucleotide-binding protein alpha-1 subunit
Protein SST2 inhibits (-) Guanine nucleotide-binding protein alpha-1 subunit
Guanine nucleotide-binding protein alpha-1 subunit inhibits (-) Guanine nucleotide-binding protein subunit beta
Guanine nucleotide-binding protein alpha-1 subunit inhibits (-) Guanine nucleotide-binding protein subunit gamma